nerol + NAD(+) = neral + NADH + H(+)
Rhea reaction RHEA:60672

Left side:
- nerol: CHEBI:29452; formula C10H18O, charge 0; SMILES CC(C)=CCC/C(C)=C\CO
- NAD(+) [NAD(1−)]: CHEBI:57540; formula C21H26N7O14P2, charge -1; SMILES NC(=O)c1ccc[n+]([C@@H]2O[C@H](COP(=O)([O-])OP(=O)([O-])OC[C@H]3O[C@@H](n4cnc5c(N)ncnc54)[C@H](O)[C@@H]3O)[C@@H](O)[C@H]2O)c1
Right side:
- neral: CHEBI:29020; formula C10H16O, charge 0; SMILES CC(C)=CCC/C(C)=C\C=O
- NADH [NADH(2−)]: CHEBI:57945; formula C21H27N7O14P2, charge -2; SMILES NC(=O)C1=CN([C@@H]2O[C@H](COP(=O)([O-])OP(=O)([O-])OC[C@H]3O[C@@H](n4cnc5c(N)ncnc54)[C@H](O)[C@@H]3O)[C@@H](O)[C@H]2O)C=CC1
- H(+) [hydron]: CHEBI:15378; formula H, charge 1; SMILES [H+]
Reaction SMILES (left to right): CC(C)=CCC/C(C)=C\CO.NC(=O)C1=CC=C[N+]([C@@H]2O[C@H](COP(=O)([O-])OP(=O)([O-])OC[C@H]3O[C@@H](N4C=NC5=C4N=CN=C5N)[C@H](O)[C@@H]3O)[C@@H](O)[C@H]2O)=C1>>CC(C)=CCC/C(C)=C\C=O.NC(=O)C1=CN([C@@H]2O[C@H](COP(=O)([O-])OP(=O)([O-])OC[C@H]3O[C@@H](N4C=NC5=C4N=CN=C5N)[C@H](O)[C@@H]3O)[C@@H](O)[C@H]2O)C=CC1.[H+]
Status: approved, chemically balanced.
Gene Ontology function: GO:0004022 alcohol dehydrogenase (NAD+) activity
Cross-references: MetaCyc RXN-11969
Specific form of: a primary alcohol + NAD(+) = an aldehyde + NADH + H(+) (RHEA:10736)

Enzymes curated in Swiss-Prot (1 proteins, 1 organisms):
- Tanacetum cinerariifolium (Dalmatian daisy) (Chrysanthemum cinerariifolium): ADH2, Alcohol dehydrogenase 2 (A0A2I7G3B3; physiological direction left-to-right; experimental; PMID:29122986)

Literature: PMID:29122986
